p-hydroxybenzoate biosynthesis

Source: MetaCyc pathway diagram

Identifier: PWY3O-1109

Processes:
1. 3-(4-hydroxyphenyl)lactate => 4-coumarate + H2O
2. coenzyme A + ATP + 4-coumarate => diphosphate + 4-coumaroyl-CoA + AMP
   catalysed by: cinnamate:CoA ligase [peroxisome]; 4CL3; 4-coumarate--CoA ligase 1; sinapate coenzyme A ligase / 4-coumarate coenzyme A ligase; 4-coumarate coenzyme A ligase 1; FerA; 4-coumarate coenzyme A ligase (needs or is activated by Mg2+); cinnamate:CoA ligase [peroxisome] (needs or is activated by Mg2+ [peroxisome], K+ [peroxisome]); 4-coumarate coenzyme A ligase; 4CL2; CouB
3. H2O + NAD+ + coenzyme A + 4-coumaroyl-CoA => H+ + NADH + acetyl-CoA + 4-hydroxybenzoyl-CoA
   catalysed by: 4-coumaroyl-CoA deacetylase
4. 4-hydroxybenzoyl-CoA + H2O => H+ + 4-hydroxybenzoate + coenzyme A
   catalysed by: FcbC
5. NAD+ + 3-(4-hydroxyphenyl)lactate => NADH + H+ + 4-hydroxyphenylpyruvate
   catalysed by: hydroxyphenylpyruvate reductase
6. glu + 4-hydroxyphenylpyruvate <=> tyr + 2-oxoglutarate
   catalysed by: TyrB (needs or is activated by PLP) (inhibited by leu, 3-methyl-2-oxobutanoate, tyr); TAT; tyrosine aminotransferase; AroJ (inhibited by glu); aromatic amino acid aminotransferase I; AspC; tryptophan aminotransferase [cytoplasm]; AtrD; PhhC; tyrosine aminotransferase (inhibited by carboxymethoxylamine, (R)-3- (3,4-dihydroxyphenyl)lactate, α-aminooxy-β-phenylpropanoate); tyrosine aminotransferase (inhibited by carboxymethoxylamine, α-aminooxy-β-phenylpropanoate, (R)-3- (3,4-dihydroxyphenyl)lactate)
7. chorismate => 4-hydroxybenzoate + pyruvate
   catalysed by: 01240; chorismate lyase; UbiC (inhibited by 4-hydroxybenzaldehyde, 4-hydroxybenzoate, vanillate, 3-(carboxymethylaminomethyl)-4-hydroxybenzoate); 17820; Rv2949c; UbiC
